Reaction: queuine (MNXM1104274) + tRNA guanine (MNXM735036) = tRNA queuine (MNXM728024) + guanine (MNXM733114)
Not balanced or not checked.
Compounds:
- queuine (MNXM1104274; chebi:17433), C12H15N5O3, charge 0, SMILES NC1=NC2=C(C(=O)N1)C(CN[C@H]1C=C[C@H](O)[C@@H]1O)=CN2
- tRNA guanine (MNXM735036; sabiorkM:5923), C20H29N5O17P2*2, charge 0, SMILES [*]C1OC(CO)C(OP(=O)(O)OCC2OC([*])C(O)C2OP(=O)(O)OCC2OC(N3C=NC4=C3N=C(N)NC4=O)C(O)C2O)C1O
- tRNA queuine (MNXM728024; sabiorkM:5924), C27H40N5O25P4*3, charge 0, SMILES [*]OC1C(O)C=CC1NCC1=CN(C2OC(COP(=O)(O)OC3C(COP(=O)(O)OC4C(COP(=O)(O)O)OC([*])C4O)OC([*])C3O)C(OP(=O)(O)O)C2O)C2=C1C(=O)NC(N)=N2
- guanine (MNXM733114; chebi:16235), C5H5N5O, charge 0, SMILES NC1=NC2=C(N=CN2)C(=O)N1

The same reaction in each source database:
- SABIO-RK: Queuine + tRNA guanine = Guanine + tRNA queuine

Names: tRNA-guanosine(34) preQ1 transglycosylase
EC numbers: 2.4.2.29 (tRNA-guanosine(34) preQ1 transglycosylase)
Source identifiers: SABIO-RK 3547
MetaNetX MNXR148355
